EC 3.1.21.3: type I site-specific deoxyribonuclease (BRENDA) (part 2 of 3)
Reaction: endonucleolytic cleavage of DNA to give random double-stranded fragments with terminal 5'-phosphates; ATP is simultaneously hydrolysed

KM:
- 0.000011 mM for 5'-biotinylated 51 bp ssDNA (pH 9.4, 30°C); Micrococcus luteus [Matsuno 2002]
- 0.000015 mM for 3'-biotinylated 51 bp dsDNA (pH 9.4, 30°C); Micrococcus luteus [Matsuno 2002]

kcat:
- 167 s-1 for ATP (at 37°C); Escherichia coli [Endlich 1981]

Function:
- evolution (Staphylococcus aureus displays a clonal population structure in which horizontal gene transfer between different lineages is extremely rare. This is due, in part, to the presence of a Type I DNA restriction-modification (RM) system given the generic name of Sau1, which maintains different patterns of methylation on specific target sequences on the genomes of different lineages. The determination of so many recognition sequences of Type I RM systems in different lineages of Staphylococcus aureus, means that now the population structure of Staphylococcus aureus can be investigated from an epigenetic/evolutionary perspective); Staphylococcus aureus [Cooper 2017]
- physiological function (EcoprrI is an apoptosis enzyme); Escherichia coli [Loenen 2014]
- physiological function (a type I restriction-modification system that is clade A1 specific, is active for DNA methylation, and significantly reduces the transformability of clade A1 Enterococcus faecium. The restriction-modification systems act as barriers to horizontal gene exchange in Enterococcus faecium and contribute to Enterococcus faecium subspecies separation); Enterococcus faecium [Huo 2019]
- physiological function (the EcoKI type I restriction-modification system in Escherichia coli affects the uptake of DNA by conjugation but is not a major barrier to plasmid transfer); Escherichia coli K-12 [Roer 2015]
- physiological function (the type I restriction-modification system hsdS contributes to the Streptococcus suis serotype 2 survival ability in phagocytes. HsdS facilities anti-phagocytosis and survival in microglia and whole blood through positively impacting the expression of virulence-associated factors lysM and lysM', enhancing the survival ability against peroxidation environment, and reducing the TNF-alpha and NO production in microglia); Streptococcus suis [Xu 2017]

Localisation:
- cytoplasm (individual subunits HsdR and HsdM are soluble cytoplasmic proteins); Escherichia coli [Holubova 2004]
- membrane (associated to, intact enzyme complex, R subunits of EcoKI and EcoR124I are partly accessible at external surface of cytoplasmic membrane, EcoAI subunits are not accessible); Escherichia coli [Holubova 2004]
- membrane (the EcoR124I holoenzyme is particularly exposed on the periplasmic side of the cytoplasmic membrane); Escherichia coli [Youell 2008]

Post-translational modification:
- phosphoprotein (HsdR subunit of isoform EcoKI is phosphorylated on Thr. Phosphorylation in vitro is strictly dependent on the addition of a catalytic amount of cytoplasmic fraction isolated from Escherichia coli. Phosphorylation in vivo only occurs when subunit HsdR is coproduced with subunits HsdM and HsdS); Escherichia coli [Cajthamlova 2007]

Variants:
- N-terminal 83-amino-acid deletion mutant, shows activity at at 30°C and 37°C. The EcoRII RM gene complex is a mutant carrying a T239C (L80P) substitution in the modification gene and a synonymous T402C substitution in the restriction gene. The capability of the restriction-modification system EcoRII in forcing maintenance on its host can be modulated by a region of its antitoxin, the modification enzyme, as in the classical postsegregational killing systems; Escherichia coli [Ohno 2008]
- a temperature-sensitive mutation within the hsdS gene appears to affect the ability of the HsdR subunit to interact with the HsdS subunit when forming an active endonuclease; Escherichia coli [Zinkevich 1992]
- gene of subunit hsdR from strain RN4220 contains a premature stop codon resulting in a truncated R.Sau1 product of 192 amino acids. Strain RN4220 can accept plasmid DNA from Escherichia coli. The truncated hsdR subunit is responsible for this phenotype and its complementation restores a nontransformable phenotype. Complemented strain RN4220 is resisitant to bacteriophage lysis if the phage is grown on staphylococcus aureus of a different lineage; Staphylococcus aureus [Waldron 2006]
- hsdR null mutants, complete deletion of the hsdR gene is not sufficient to generate readily transformable NCTC8325-4, SH1000 and COL strains. HsdR mutant strains have growth rates identical to the parental strains and and are competent if transformed with appropriately modified Staphylococcus aureus DNA. HsdR mutants are competent but do not accept foreign DNA due to the presence of additional factor(s) that degrade unmodified DNA. Heat treatment of competent cells increases transformation efficiency of hsdR mutants; Staphylococcus aureus [Veiga 2009]
- mutation in which the specificity has altered due to a Tn5 insertion into the middle of the hsdS, the gene which encodes the polypeptide that confers DNA sequence specificity to both the restriction and the modification reaction. The mutant recognition sequence is an interrupted palindrome, TCA(N8)TGA, in which the 5' half site of the wild type site is repeated in inverse orientation. The additional base pair in the non-specific spacer of the mutant recognition sequence maintains the proper spacing between the two methylatable adenine groups. Tn5 insertion occurs at nucleotide 673 of the 1221 bp gene. This effectively deletes the entire carboxyl-terminal DNA binding domain which recognizes the 3' half of the EcoDXXI binding site. The truncated hsdS gene still encodes both the amino-terminal DNA binding domain and the conserved repeated sequence that defines the length of the recognition site spacer region; Escherichia coli [Meister 1993]
- mutations within the tetranucleotide repeats diminish binding of C.Esp1396I. Insertion of an additional base into the TATA sequence to make the GACT/AGCT sequences symmetric around a TAT spacer reduces DNA binding; synthetic construct [Bogdanova 2009]
- point mutation within the hsdS gene or insertional mutagenesis using the Tn5 transposon, both show new DNA specificities. Both new specificities are due to the production of a truncated HsdS subunit, which is able to dimerize, producing the recognition sequence GAAn7TTC in the case of the point mutation of EcoR124I, which produces a stop codon and hence the truncated subunit; Escherichia coli [Youell 2008]
- D138A (catalytically inactive); Pyrococcus sp. [Carpenter 2008]
- D354A (activity is significantly impaired); Geobacillus stearothermophilus [Neely 2008]
- E350A (activity is significantly impaired); Geobacillus stearothermophilus [Neely 2008]
- F353A (activity is significantly impaired); Geobacillus stearothermophilus [Neely 2008]
- K220A (the mutant enzyme shows a 5fold reduction in restriction activity. The mutant motor subunit is not defective in interacting with the methyltransferase to form the endonuclease complex); Escherichia coli [Csefalvay 2015]
- K220Q (the mutant enzyme shows a 400fold reduction in restriction activity. The mutant motor subunit is not defective in interacting with the methyltransferase to form the endonuclease complex); Escherichia coli [Csefalvay 2015]
- K220R (the mutant motor subunit is not defective in interacting with the methyltransferase to form the endonuclease complex); Escherichia coli [Csefalvay 2015]
- L80P (L80P mutation in the modification enzyme of the EcoRII gene complex confers thermosensitivity of cell growth (shows activity at 30°C but not at 37°C). Under a condition of inhibited protein synthesis, the activity of the mutant is completely lost at a high temperature. In parallel, the L80P mutant protein disappears more rapidly than the wild-type protein); Escherichia coli [Ohno 2008]
- P349A (activity is significantly impaired); Geobacillus stearothermophilus [Neely 2008]
- Q344A (similar activity to the wild-type); Geobacillus stearothermophilus [Neely 2008]
- R182A (inactive); Escherichia coli [Sinha 2014]
- R351A (activity is negligible); Geobacillus stearothermophilus [Neely 2008]
- R352A (similar activity to the wild-type); Geobacillus stearothermophilus [Neely 2008]
- S348A (similar activity to the wild-type); Geobacillus stearothermophilus [Neely 2008]
- T239C (shows decreased DNA methyltransferase activity at a higher temperature in vivo and in vitro than the nonmutated enzyme); Escherichia coli [Ohno 2008]
- T402C (cells carrying the mutation are able to grow at 42°C); Escherichia coli [Ohno 2008]

Subunits:
- ATPase activity, DNA translocase activity and endonuclease activity are specified by the R subunit, the R subunit comprises several different functional domains; Escherichia coli [Davies 1999]
- the HsdR subunit may be limiting within the cell. An excess of HsdM and HsdS may produce the methylase in vivo and the assembly of the endonuclease may be dependent upon the prior production of this methylase; Escherichia coli [Weiserova 1993]
- the HsdR subunit of the type I restriction-modification system EcoR124I is responsible for the translocation as well as the restriction activity of the whole complex consisting of the HsdR, HsdM and HsdS subunits; Escherichia coli [Grinkevich 2016]
- the stoichiometry of R.EcoR124 appears to be R1M2S1, the stoichiometry of R.EcoKI is R2M2S1. S is the HsdS-subunit which is responsible for DNA recognition, R is HsdR-subunit which is required for restriction and M is an independent methyltransferase, Mtase; Escherichia coli [Janscak 1996]
- two enzyme species, the larger species has the stoichiometry R2M2S1, the smaller species has the stoichiometry of R1M2S1. Only the R2M2S1 complex is capable of DNA cleavage, the R1M2S1 complex retains ATPase activity. The HsdS subunit determines specificity, the HsdM subunit is responsible for DNA methylation, the HsdR subunit is required for restriction. The HsdM subunit and the HsdS subunit can also form an independent DNA methyltransferase with a subunit stoichiometry of M2S1; Escherichia coli [Janscak 1998]
- x * 116000, HsdR, x * 55000, HsdM, x * 43000, HsdS; Escherichia coli [Youell 2008]
- x * 431000, calculated from amino acid sequence; Escherichia coli [Taylor 2012]
- x * 60000, HsdM subunit, crystallography; Vibrio vulnificus YJ016 [Lee 2009]
- x * 60000, calculated from amino acid sequence; Vibrio vulnificus [Park 2012]
- x * 90000, full length protein, SDS-PAGE. X * 60000, crystallized HsdR subunit, SDS-PAGE. X * 95000, putative HsdR subunit, calculated from sequence; Vibrio vulnificus YJ016 [Uyen 2009]
- dimer (sedimentation equilibrium analytical ultracentrifugation of C.Esp1396I); synthetic construct [Bogdanova 2009]
- monomer (1 * 94000, dynamic light scattering, 1 * 130000, analytical ultracentrifugation, subunit HsdR, subunit is globular and fairly compact); Escherichia coli [Obarska-Kosinska 2008]
- octamer (alpha2,beta4,gamma2, 2 * 135000 + 4 * 60000 + 2 * 55000, EcoB, SDS-PAGE); Escherichia coli [Endlich 1981]
- pentamer; Escherichia coli [Loenen 2014]
- pentamer (alpha2,beta2,gamma1, 2 * 135000 + 2 * 62000 + 1 * 52000, EcoK, SDS-PAGE); Escherichia coli [Endlich 1981]
- pentamer (crystallography); Escherichia coli [Lapkouski 2009]

Molecular weight:
- 116000 Da (x * 116000, HsdR, x * 55000, HsdM, x * 43000, HsdS); Escherichia coli [Youell 2008]
- 130000 Da (1 * 94000, dynamic light scattering, 1 * 130000, analytical ultracentrifugation, subunit HsdR, subunit is globular and fairly compact); Escherichia coli [Obarska-Kosinska 2008]
- 135000 Da (alpha2,beta2,gamma1, 2 * 135000 + 2 * 62000 + 1 * 52000, EcoK, SDS-PAGE); Escherichia coli [Endlich 1981]
- 135000 Da (alpha2,beta4,gamma2, 2 * 135000 + 4 * 60000 + 2 * 55000, EcoB, SDS-PAGE); Escherichia coli [Endlich 1981]
- 17920 Da (sedimentation equilibrium analytical ultracentrifugation of C.Esp1396I); synthetic construct [Bogdanova 2009]
- 18450 Da (theoretical Mr of C.Esp1396I); synthetic construct [Bogdanova 2009]
- 290000-315000 Da (pentameric enzyme form R2M2S1, gel filtration); Escherichia coli [Janscak 1996]
- 312000 Da (gel filtration); Escherichia coli [Janscak 1996]
- 400000 Da (EcoK, sucrose density gradient sedimentation); Escherichia coli [Endlich 1981]
- 43000 Da (x * 116000, HsdR, x * 55000, HsdM, x * 43000, HsdS); Escherichia coli [Youell 2008]
- 431000 Da (x * 431000, calculated from amino acid sequence); Escherichia coli [Taylor 2012]
- 52000 Da (alpha2,beta2,gamma1, 2 * 135000 + 2 * 62000 + 1 * 52000, EcoK, SDS-PAGE); Escherichia coli [Endlich 1981]
- 55000 Da (alpha2,beta4,gamma2, 2 * 135000 + 4 * 60000 + 2 * 55000, EcoB, SDS-PAGE); Escherichia coli [Endlich 1981]
- 55000 Da (x * 116000, HsdR, x * 55000, HsdM, x * 43000, HsdS); Escherichia coli [Youell 2008]
- 60000 Da (alpha2,beta4,gamma2, 2 * 135000 + 4 * 60000 + 2 * 55000, EcoB, SDS-PAGE); Escherichia coli [Endlich 1981]
- 60000 Da (x * 60000, HsdM subunit, crystallography); Vibrio vulnificus YJ016 [Lee 2009]
- 60000 Da (x * 60000, calculated from amino acid sequence); Vibrio vulnificus [Park 2012]
- 60000 Da (x * 90000, full length protein, SDS-PAGE. X * 60000, crystallized HsdR subunit, SDS-PAGE. X * 95000, putative HsdR subunit, calculated from sequence); Vibrio vulnificus YJ016 [Uyen 2009]
- 62000 Da (alpha2,beta2,gamma1, 2 * 135000 + 2 * 62000 + 1 * 52000, EcoK, SDS-PAGE); Escherichia coli [Endlich 1981]
- 90000 Da (x * 90000, full length protein, SDS-PAGE. X * 60000, crystallized HsdR subunit, SDS-PAGE. X * 95000, putative HsdR subunit, calculated from sequence); Vibrio vulnificus YJ016 [Uyen 2009]
- 94000 Da (1 * 94000, dynamic light scattering, 1 * 130000, analytical ultracentrifugation, subunit HsdR, subunit is globular and fairly compact); Escherichia coli [Obarska-Kosinska 2008]
- 95000 Da (x * 90000, full length protein, SDS-PAGE. X * 60000, crystallized HsdR subunit, SDS-PAGE. X * 95000, putative HsdR subunit, calculated from sequence); Vibrio vulnificus YJ016 [Uyen 2009]

pH optimum:
- 6 (EcoB, methylase activity); Escherichia coli [Janscak 1996]
- 8 (nuclease reaction); Escherichia coli [Endlich 1981]

Temperature optimum:
- 80 °C (optimal temperature for DNA cleavage. Optimal flipping occurs at temperatures substantially below the growth temperature of the source organism for PspGI and for the catalytic activity of endonuclease); Pyrococcus sp. [Carpenter 2008]

Crystal structure:
- database information: http://rebase.neb.com; Escherichia coli [Roberts 2001]
- hanging drop vapor diffusion method, using 22% (w/v) polyethylene glycol 8000, 0.02 M imidazole pH 7.5, 5 mM beta-mercaptoethanol; Vibrio vulnificus [Park 2012]
- hanging-drop and sitting-drop vapour-diffusion method, HsdR subunit crystallized from 8%(w/v) polyethylene glycol 3350, 0.15 M ammonium chloride, 0.1 M HEPES pH 7.5 and 2 mM beta-mercaptoethanol, to 2.60 A resolution. Crystal belongs to the orthorhombic space group P2(1)2(1)2(1), with unit-cell parameters a = 71.01, b = 89.04, c = 113.66 A. With one HsdR molecule in the asymmetric unit, the Matthews coefficient is 2.14 A3 Da-1 and the solvent content is 42%; Vibrio vulnificus YJ016 [Uyen 2008]
- HsdM subunit, to 1.86 A resolution, by hanging-drop and sitting-drop vapour-diffusion methods. Crystal belongs to the tetragonal space group P41212 or P43212, with unit-cell parameters a = b = 78.9, c = 165.8 A. With one molecule in the asymmetric unit, the crystal volume per unit protein weight is 2.12 A3/Da, with a solvent content of 42%; Vibrio vulnificus YJ016 [Lee 2009]
- model of subunit HsdR using protein fold-recognition and homology modeling. Subunit shows an ellipsoidal shape of the enzymatic core comprising the N-terminal and central domains. Conformational heterogenity of the C-terminal region implicated in binding of HsdR to the HsdS-HsdM complex; Escherichia coli [Obarska-Kosinska 2008]
- motor subunit HsdR of pR124 plasmid-borne type I restriction-modification enzyme EcoR124I, solved in complex with Mg2+-ATP at 2.6 A resolution. HsdR presents four globular domains in a square-planar arrangement, generating prominent grooves between adjacent domain pairs. Lys220 on alpha8 is 3.1 A from N3 on the exposed edge of ATP bound at the helicase domains, potentially coupling endonuclease and helicase function. A uniformly positive surface groove with a clear match to the size and shape of duplex DNA proceeds from a canonical helicase cleft in a continuous path down the front of the motor subunit between the helical and endonuclease domains, where the cleavage site is recessed slightly from the surface; Escherichia coli [Lapkouski 2009]
- N-terminal fragment (ca. 590 amino acids) of a putative HsdR subunit (817 amino acids), native crystals and Se-Met crystals, to 2.5 A resolution, by hanging-drop vapor-diffusion method at 22°C. Se-Met crystal belongs to the orthorhombic space group P212121 with unit-cell dimensions of a = 71.01, b = 89.04 and c = 113.66 A. Seven Se sites in the asymmetric unit at 3.0 A resolution. Crystal structure reveals catalytic sites for nuclease (NTD-domain, Ala21-Ile159) and ATPase (RecA-like domains: RD1 for Lys160-Tyr360 and RD2 for Ala372-Val590) activities and suggests a possible translocation mechanism of the HsdR subunit; Vibrio vulnificus YJ016 [Uyen 2009]
- recombinant motor subunit HsdR of isoform EcoR124I in presence and absence of ATP, at 2.6 A resolution; Escherichia coli [Lapkouski 2007]
- sitting-drop vapor diffusion, crystal structures of three mutants of EcoR124I HsdR are designed to probe this mechanism. The results indicate that interdomain engagement via ATP is responsible for signal transmission between the endonuclease and helicase domains of the motor subunit; Escherichia coli [Csefalvay 2015]
- sitting-drop vapour-diffusion technique, crystallization and X-ray diffraction data analysis of the C-terminal domain of the HsdR subunit of the Escherichia coli type I restriction-modification system EcoR124I. The shortest of the three encompassed HsdR residues 887-1038 and yielded crystals that belonged to the orthorhombic space group C2221, with unit-cell parameters a = 83.42, b = 176.58, c = 126.03 A, alpha = beta = gamma = 90.0 and two molecules in the asymmetric unit. X-ray diffraction data are collected to a resolution of 2.45 A; Escherichia coli [Grinkevich 2016]

Cloning:
- 248-bp insertion fragments of the ptypeI plasmid inserted at the HincII site of pUC19; Escherichia coli [Ryu 2008]
- EcoR124I HsdR with selenomethionine labeling expressed in Escherichia coli; Escherichia coli [Lapkouski 2009]
- EcoR124I methylase is purified from Escherichia coli strain JM109(DE3) harboring plasmid pJS4M; Escherichia coli [Csefalvay 2015]
- enzyme with and without a temperature sensitive mutation in the hsdS gene are cloned in pBR322 plamid and introduced into Escherichia coli C3-6; Escherichia coli [Weiserova 1993]
- esp1396I genes expressed in Escherichia coli HB101 and XL1-Blue; synthetic construct [Bogdanova 2009]
- expressed in Escherichia coli B834 (DE3) cells; Vibrio vulnificus [Park 2012]
- expressed in Escherichia coli BL21(DE3) cells; Staphylococcus aureus [Roberts 2013]
- expressed in Escherichia coli BL21(DE3) Gold cells; Escherichia coli [Sinha 2014]
- expressed in Escherichia coli strains BNH670 or GM31 harboring a plasmid with various versions of the EcoRII RM gene complex; Escherichia coli [Ohno 2008]
- expression in Escherichia coli; Staphylococcus aureus [Cooper 2017]
- full length HsdR transformed into Escherichia coli B834(DE3) cells; Vibrio vulnificus YJ016 [Uyen 2009]
- His-tagged gene cloned into the NheI/EcoRI sites of the pTXBI vector and expressed in Escherichia coli ER2566; Geobacillus stearothermophilus [Neely 2008]
- hsdR PCR product cloned into pMAD, giving rise to pDELTAHsdR-1. Plasmid electroporated into the transformable strain RN4220 at 30°C, with erythromycin selection, and subsequently transduced to NCTC8325-4, SH1000 and COL using phage 80alpha; Staphylococcus aureus [Veiga 2009]
- HsdR subunit cloned into pProExHTc and expressed in Escherichia coli B834(DE3); Vibrio vulnificus YJ016 [Uyen 2008]
- HsdR subunit of isoform EcoR124I, expression in Escherichia coli; Escherichia coli [Lapkouski 2007]
- of hsdS(DELTA50); Escherichia coli [Abadjieva 1993]
- PCR-amplified gene for C.PvuII cloned downstream of the arabinose-inducible PBAD promoter in vector pBAD24 yielding plasmids pIM1; Escherichia coli K-12 [Mruk 2009]
- pCR-TOPO/hpyAXII digested with EcoRI and subcloned into plasmid Bluescript SK+. Plasmid pET15b/hpyAXIIR expressed in Escherichia coli strain BL21CodonPlus(DE3)-RIL; Helicobacter pylori [Humbert 2008]
- pHluorin-assisted expression of the C-terminal domain of the HsdR subunit of the Escherichia coli type I restriction-modification system EcoR124I; Escherichia coli [Grinkevich 2016]
- putative HsdM subunit amplified, cloned into pProExHTc, which expresses 25 extra amino acids containing six consecutive His residues at the N-terminus. The expression construct transformed into Escherichia coli B834 (DE3); Vibrio vulnificus YJ016 [Lee 2009]
- recombinant plasmid pJS4M overproducing HsdM compared to HsdS; Escherichia coli [Youell 2008]
- transforming the Escherichia coli BL21(DE3) strains with a BAC C4/1 carrying the hsdR, hsdM and hsdS genes of EcoAO83I and with plasmids carrying the hsdS and hsdM genes of EcoAI; Escherichia coli [Weiserova 2008]
- wild-type R.PspGI and its mutant expressed as pET21a-PspGI-WT and pET21a-PspGI-D138A in Escherichia coli strain ER2744; Pyrococcus sp. [Carpenter 2008]

Purification:
- C.Esp1396I-6His and C.Esp1396I without hexahistidine tag; synthetic construct [Bogdanova 2009]
- EcoR124I methylase is purified from Escherichia coli strain JM109(DE3) harboring plasmid pJS4M; Escherichia coli [Csefalvay 2015]
- enzyme EcoB; Escherichia coli [Endlich 1981]
- enzyme EcoK; Escherichia coli [Endlich 1981]
- expression in Escherichia coli; Staphylococcus aureus [Cooper 2017]
- HisTrap column chromatography, DEAE column chromatography, and heparin column chromatography; Staphylococcus aureus [Roberts 2013]
- HsdM subunit, on anion-exchange column, more than 95% pure; Vibrio vulnificus YJ016 [Lee 2009]
- HsdR fusion protein purified by gel filtration. HsdR with five additional amino acids (YFQGA) at the N-terminus purified on anion-exchange column and by gel filtration, purified protein is more than 95% pure; Vibrio vulnificus YJ016 [Uyen 2008]
- mixture of two enzyme species, the larger species has the stoichiometry R2M2S1, the smaller species has the stoichiometry of R1M2S1.only the R2M2S1 complex is capable of DNA cleavage, the R1M2S1 complex retains ATPase activity; Escherichia coli [Janscak 1998]
- Mtase(DELTA50); Escherichia coli [Abadjieva 1993]
- mutant methylase; Escherichia coli [Meister 1993]
- native HsdR protein homogeneously purified by sequential chromatographic steps; Vibrio vulnificus YJ016 [Uyen 2009]
- nickel-affinity column chromatography, ion-exchange chromatography, and gel filtration; Vibrio vulnificus [Park 2012]
- pHluorin-assisted purification of the C-terminal domain of the HsdR subunit of the Escherichia coli type I restriction-modification system EcoR124I; Escherichia coli [Grinkevich 2016]
- recombinant motor subunit HsdR of isoform EcoR124I; Escherichia coli [Lapkouski 2007]
- wild-type R.PspGI and its mutant purified by chromatography, to homogeneity; Pyrococcus sp. [Carpenter 2008]

References:
[Janscak 1996] Janscak, P.; Abadjieva, A.; Firman, K. The type I restriction endonuclease R.EcoR124I: Over-production and biochemical properties (1996), J. Mol. Biol., 257, 977-991.
[Abadjieva 1993] Abadjieva, A.; Patel, J.; Webb, M.; Zinkevich, V.; Firman, K. A deletion mutant of the type IC restriction endonuclease EcoR124I expressing a novel DNA specificity (1993), Nucleic Acids Res., 21, 4435-4443.
[Davies 1999] Davies, G.P.; Martin, I.; Sturrock, S.S.; Cronshaw, A.; Murray, N.E.; Dryden, D.T.F. On the structure and operation of type I DNA restriction enzymes (1999), J. Mol. Biol., 290, 565-579.
[Zinkevich 1992] Zinkevich, V.; Heslop, P.; Glover, S.W.; Weiserova, M.; Hubacek, J.; Firman, K. Mutation in the specificity polypeptide of the type I restriction endonuclease R*EcoK that affects subunit assembly (1992), J. Mol. Biol., 227, 597-601.
[Meister 1993] Meister, J.; MacWilliams, M.; Hubner, P.; Jutte, H.; Skrzypek, E.; Piekarowicz, A.; Bickle, T.A. Macroevolution by transposition: drastic modification of DNA recognition by a type I restriction enzyme following Tn5 transposition (1993), EMBO J., 12, 4585-4591.
[Janscak 1998] Janscak, P.; Dryden, D.T.F.; Firman, K. Analysis of the subunit assembly of the typeIC restriction-modification enzyme EcoR124I (1998), Nucleic Acids Res., 26, 4439-4445.
[Endlich 1981] Endlich, B.; Linn, S. Type I restriction enzymes (1981), The Enzymes, 3rd Ed. (Boyer, P. D. , ed. ), 14, 137-156.
[Weiserova 1993] Weiserova, M.; Janscak, P.; Benada, O.; Hubacek, J.; Zinkevich, V.E.; Glover, S.W.; Firman, K. Cloning, production and characterisation of wild type and mutant forms of the R*EcoK endonucleases (1993), Nucleic Acids Res., 21, 373-379.
[Roberts 2001] Roberts, R.J.; Macelis, D. REBASE - restriction enzymes and methylases (2001), Nucleic Acids Res., 29, 268-269.
[Holubova 2004] Holubova, I.; Vejsadova, S.; Firman, K.; Weiserova, M. Cellular localization of Type I restriction-modification enzymes is family dependent (2004), Biochem. Biophys. Res. Commun., 319, 375-380.
[Matsuno 2002] Matsuno, H.; Furusawa, H.; Okahata, Y. Direct monitoring of DNA cleavages catalyzed by an ATP-dependent deoxyribonuclease on a 27 MHz quartz-crystal microbalance (2002), Chem. Commun. (Camb.), 2002, 470-471.
[Lapkouski 2007] Lapkouski, M.; Panjikar, S.; Kuta Smatanova, I.; Csefalvay, E. Purification, crystallization and preliminary X-ray analysis of the HsdR subunit of the EcoR124I endonuclease from Escherichia coli (2007), Acta Crystallogr. Sect. F, 63, 582-585.
[Cajthamlova 2007] Cajthamlova, K.; Sisakova, E.; Weiser, J.; Weiserova, M. Phosphorylation of Type IA restriction-modification complex enzyme EcoKI on the HsdR subunit (2007), FEMS Microbiol. Lett., 270, 171-177.
[Waldron 2006] Waldron, D.E.; Lindsay, J.A. Sau1: a novel lineage-specific type I restriction-modification system that blocks horizontal gene transfer into Staphylococcus aureus and between S. aureus isolates of different lineages (2006), J. Bacteriol., 188, 5578-5585.
[Obarska-Kosinska 2008] Obarska-Kosinska, A.; Taylor, J.E.; Callow, P.; Orlowski, J.; Bujnicki, J.M.; Kneale, G.G. HsdR subunit of the type I restriction-modification enzyme EcoR124I: biophysical characterisation and structural modelling (2008), J. Mol. Biol., 376, 438-452.
[Neely 2008] Neely, R.K.; Roberts, R.J. The BsaHI restriction-modification system: cloning, sequencing and analysis of conserved motifs (2008), BMC Mol. Biol., 9, 48.
[Ohno 2008] Ohno, S.; Handa, N.; Watanabe-Matsui, M.; Takahashi, N.; Kobayashi, I. Maintenance forced by a restriction-modification system can be modulated by a region in its modification enzyme not essential for methyltransferase activity (2008), J. Bacteriol., 190, 2039-2049.
[Carpenter 2008] Carpenter, M.A.; Bhagwat, A.S. DNA base flipping by both members of the PspGI restriction-modification system (2008), Nucleic Acids Res., 36, 5417-5425.
[Humbert 2008] Humbert, O.; Salama, N.R. The Helicobacter pylori HpyAXII restriction-modification system limits exogenous DNA uptake by targeting GTAC sites but shows asymmetric conservation of the DNA methyltransferase and restriction endonuclease components (2008), Nucleic Acids Res., 36, 6893-6906.
[Mruk 2009] Mruk, I.; Blumenthal, R.M. Tuning the relative affinities for activating and repressing operators of a temporally regulated restriction-modification system (2009), Nucleic Acids Res., 37, 983-998.
[Uyen 2008] Uyen, N.T.; Nishi, K.; Park, S.Y.; Choi, J.W.; Lee, H.J.; Kim, J.S. Crystallization and preliminary X-ray diffraction analysis of the HsdR subunit of a putative type I restriction enzyme from Vibrio vulnificus YJ016 (2008), Acta Crystallogr. Sect. F, 64, 926-928.
[Veiga 2009] Veiga, H.; Pinho, M.G. Inactivation of the Sau1 Type I restriction-modification system is not sufficient to generate Staphylococcus aureus strains capable of efficiently accepting foreign DNA (2009), Appl. Environ. Microbiol., 75, 3034-3038.
[Weiserova 2008] Weiserova, M.; Ryu, J. Characterization of a restriction modification system from the commensal Escherichia coli strain A0 34/86 (O83:K24:H31) (2008), BMC Microbiol., 8, 106.
[Youell 2008] Youell, J.; Firman, K. EcoR124I: from plasmid-encoded restriction-modification system to nanodevice (2008), Microbiol. Mol. Biol. Rev., 72, 365-77.
[Ryu 2008] Ryu, J.; Rowsell, E. Quick identification of type I restriction enzyme isoschizomers using newly developed ptypeI and reference plasmids (2008), Nucleic Acids Res., 36, e81.
[Bogdanova 2009] Bogdanova, E.; Zakharova, M.; Streeter, S.; Taylor, J.; Heyduk, T.; Kneale, G.; Severinov, K. Transcription regulation of restriction-modification system Esp1396I (2009), Nucleic Acids Res., 37, :3354-3366.
[Lee 2009] Lee, H.J.; Nishi, K.; Song, J.M.; Kim, J.S. Expression, crystallization and preliminary X-ray diffraction analysis of a modification subunit of a putative type I restriction enzyme from Vibrio vulnificus YJ016 (2009), Acta Crystallogr. Sect. F, 65, 1271-1273.
[Lapkouski 2009] Lapkouski, M.; Panjikar, S.; Janscak, P.; Smatanova, I.K.; Carey, J.; Ettrich, R.; Csefalvay, E. Structure of the motor subunit of type I restriction-modification complex EcoR124I (2009), Nat. Struct. Mol. Biol., 16, 94-95.
[Uyen 2009] Uyen, N.T.; Park, S.Y.; Choi, J.W.; Lee, H.J.; Nishi, K.; Kim, J.S. The fragment structure of a putative HsdR subunit of a type I restriction enzyme from Vibrio vulnificus YJ016: implications for DNA restriction and translocation activity (2009), Nucleic Acids Res., 37, 6960-6969.
[Park 2012] Park, S.Y.; Lee, H.J.; Song, J.M.; Sun, J.; Hwang, H.J.; Nishi, K.; Kim, J.S. Structural characterization of a modification subunit of a putative type I restriction enzyme from Vibrio vulnificus YJ016 (2012), Acta Crystallogr. Sect. D, 68, 1570-1577.
[Sinha 2014] Sinha, D.; Shamayeva, K.; Ramasubramani, V.; Reha, D.; Bialevich, V.; Khabiri, M.; Guzanova, A.; Milbar, N.; Weiserova, M.; Csefalvay, E.; Carey, J.; Ettrich, R. Interdomain communication in the endonuclease/motor subunit of type I restriction-modification enzyme EcoR124I (2014), J. Mol. Model., 20, 2334.
[Roberts 2013] Roberts, G.A.; Houston, P.J.; White, J.H.; Chen, K.; Stephanou, A.S.; Cooper, L.P.; Dryden, D.T.; Lindsay, J.A. Impact of target site distribution for Type I restriction enzymes on the evolution of methicillin-resistant Staphylococcus aureus (MRSA) populations (2013), Nucleic Acids Res., 41, 7472-7484.
[Loenen 2014] Loenen, W.A.; Dryden, D.T.; Raleigh, E.A.; Wilson, G.G. Type I restriction enzymes and their relatives (2014), Nucleic Acids Res., 42, 20-44.
[Taylor 2012] Taylor, J.E.; Swiderska, A.; Artero, J.B.; Callow, P.; Kneale, G. Structural and functional analysis of the symmetrical Type I restriction endonuclease R.EcoR124I(NT) (2012), PLoS ONE, 7, e35263.
[Grinkevich 2016] Grinkevich, P.; Iermak, I.; Luedtke, N.A.; Mesters, J.R.; Ettrich, R.; Ludwig, J. pHluorin-assisted expression, purification, crystallization and X-ray diffraction data analysis of the C-terminal domain of the HsdR subunit of the Escherichia coli type I restriction-modification system EcoR124I (2016), Acta Crystallogr. Sect. F, 72, 672-676 .
[Huo 2019] Huo, W.; Adams, H.M.; Trejo, C.; Badia, R.; Palmer, K.L. A type I restriction-modification system associated with Enterococcus faecium subspecies separation (2019), Appl. Environ. Microbiol., 85, e02174-18 .
[Xu 2017] Xu, B.; Zhang, P.; Li, W.; Liu, R.; Tang, J.; Fan, H. hsdS, Belonging to the tType I restriction-modification system, contributes to the Streptococcus suis serotype 2 survival ability in phagocytes (2017), Front. Microbiol., 8, 1524 .
[Roer 2015] Roer, L.; Aarestrup, F.; Hasman, H. The EcoKI type I restriction-modification system in Escherichia coli affects but is not an absolute barrier for conjugation (2015), J. Bacteriol., 197, 337-342 .
[Cooper 2017] Cooper, L.P.; Roberts, G.A.; White, J.H.; Luyten, Y.A.; Bower, E.K.M.; Morgan, R.D.; Roberts, R.J.; Lindsay, J.A.; Dryden, D.T.F. DNA target recognition domains in the type I restriction and modification systems of Staphylococcus aureus (2017), Nucleic Acids Res., 45, 3395-3406 .
[Csefalvay 2015] Csefalvay, E.; Lapkouski, M.; Guzanova, A.; Csefalvay, L.; Baikova, T.; Shevelev, I.; Bialevich, V.; Shamayeva, K.; Janscak, P.; Kuta Smatanova, I.; Panjikar, S.; Carey, J.; Weiserova, M.; Ettrich, R. Functional coupling of duplex translocation to DNA cleavage in a type I restriction enzyme (2015), PLoS ONE, 10, e0128700 .